One subsystem of Curated model of A. baumannii ATCC 19606 (BioModels MODEL2406250008), a genome-scale metabolic model of Acinetobacter baumannii ATCC 19606 = CIP 70.34 = JCM 6841: 1 reaction and 8 genes.

reaction | equation | compartment | EC | gene rule | PMID
synthesis of nonanoyl-[acyl-carrier protein] | Propanoyl-[acyl-carrier protein] + 3 Malonyl-[acyl-carrier protein] + 6 NADPH => 6 NADP+ + Nonanoyl-[acyl-carrier protein] + 3 CO2 + 3 Acyl-carrier protein | cytoplasm | 1.1.1.100, 1.3.1.9, 2.3.1.41, 2.3.1.180, 4.2.1.- | PROKKA_03462 and PROKKA_00604 and (PROKKA_03267 or PROKKA_02588 or PROKKA_02772 or PROKKA_00377) and PROKKA_00091 and PROKKA_02657 | -

Subsystem: c9:0)